MNXR135278: S-Adenosyl-L-methionine:mRNA (nucleoside-2'-O-)-methyltransferase

Reaction: m7G(5')pppRm-RNA (mRNA containing a 2'-O-methylpurine cap) + S-adenosyl-L-homocysteine = S-adenosyl-L-methionine + m7G(5')pppR-mRNA
Not balanced or not checked.
Compounds:
- m7G(5')pppRm-RNA (mRNA containing a 2'-O-methylpurine cap) (MNXM1102121; seedM:cpd12622)
- S-adenosyl-L-homocysteine (MNXM1102167; chebi:57856), C14H20N6O5S, charge 0, SMILES NC1=NC=NC2=C1N=CN2[C@@H]1O[C@H](CSCC[C@H]([NH3+])C(=O)[O-])[C@@H](O)[C@H]1O
- S-adenosyl-L-methionine (MNXM1363767; chebi:59789), C15H23N6O5S, charge 1, SMILES C[S+](CC[C@H]([NH3+])C(=O)[O-])C[C@H]1O[C@@H](N2C=NC3=C2N=CN=C3N)[C@H](O)[C@@H]1O
- m7G(5')pppR-mRNA (MNXM92449; keggC:C02339), C26H42N5O29P5*3, charge 1, SMILES [*][C@@H]1O[C@H](COP(=O)(O)O[C@H]2[C@@H](O)[C@H]([*])O[C@@H]2COP(=O)(O)O[C@H]2[C@@H](O)[C@H]([*])O[C@@H]2COP(=O)(O)OP(=O)(O)OP(=O)(O)OC[C@H]2O[C@@H](N3C=[N+](C)C4=C3N=C(N)NC4=O)[C@H](O)[C@@H]2O)[C@@H](O)[C@H]1O
EC numbers: 2.1.1.57 (methyltransferase cap1)

The same reaction in each source database:
- ModelSEED rxn06531 (S-Adenosyl-L-methionine:mRNA (nucleoside-2'-O-)-methyltransferase; R03922): S-Adenosyl-L-methionine + m7G(5')pppR-RNA = S-Adenosyl-homocysteine + H+ + m7G(5')pppRm-RNA (mRNA containing a 2'-O-methylpurine cap)
